Organism: Mus musculus

Receptors in cell-cell communication lists:
1. Oprd1 (Delta-type opioid receptor): listed by CellChatDB v2; OPIOID signalling; non-protein signaling; PMID 29934561, 34724150
2. Oprk1 (Kappa-type opioid receptor): listed by CellChatDB v2; OPIOID signalling; non-protein signaling; PMID 29934561, 34724150
3. Oprm1 (Mu-type opioid receptor): listed by CellChatDB v2; OPIOID signalling; non-protein signaling; PMID 29934561, 34724150

Ligand: b-Endorphin (made or released through Pomc)